Pathway: pyridoxine 5'-phosphate biosynthesis
Organism: Shewanella baltica (strain OS155 / ATCC BAA-1091)

Class: Cofactor biosynthesis

Sub-pathway: pyridoxine 5'-phosphate from D-erythrose 4-phosphate
Step 2 of 5: Erythronate-4-phosphate dehydrogenase, gene pdxB (Sbal_2745), UniProt A3D669, EC 1.1.1.290
  4-phospho-D-erythronate + NAD(+) = (R)-3-hydroxy-2-oxo-4-phosphooxybutanoate + NADH + H(+) [RHEA:18829]
  Location: Cytoplasm
  Evidence for the pathway: by sequence model
Step 3 of 5: Phosphoserine aminotransferase, gene serC (Sbal_2063), UniProt A3D4A1, EC 2.6.1.52
  O-phospho-L-serine + 2-oxoglutarate = 3-phosphooxypyruvate + L-glutamate [RHEA:14329]
  4-(phosphooxy)-L-threonine + 2-oxoglutarate = (R)-3-hydroxy-2-oxo-4-phosphooxybutanoate + L-glutamate [RHEA:16573]
  Cofactors: pyridoxal 5'-phosphate
  Location: Cytoplasm
  Evidence for the pathway: by sequence model
